Category: Reflex, Moro, Asymmetric
Organism: Homo sapiens
Source: DisGeNet, disease

Members (5):
ABAT, ATXN7, CHRNB2, PMP22, TTPA